A KEGG ortholog group

Reactions catalysed
* sn-Glycerol 3-phosphate + Acyl-CoA <=> 1-Acyl-sn-glycerol 3-phosphate + CoA (R00851)
* Acyl-[acyl-carrier protein] + sn-Glycerol 3-phosphate <=> 1-Acyl-sn-glycerol 3-phosphate + Acyl-carrier protein (R09380)

Pathways
* Glycerolipid metabolism (map00561)
* Glycerophospholipid metabolism (map00564)
* Metabolic pathways (map01100)

Modules
* Triacylglycerol biosynthesis (M00089)

Functional classification
* KEGG Orthology (KO) > Brite Hierarchies > Protein families: metabolism > Lipid biosynthesis proteins
* Enzymes > 2. Transferases > 2.3  Acyltransferases > 2.3.1  Transferring groups other than aminoacyl groups > 2.3.1.15  glycerol-3-phosphate 1-O-acyltransferase
* Lipid biosynthesis proteins > Phospholipid acyltransferase > GPAT

Name of this ortholog: glycerol-3-phosphate O-acyltransferase
KEGG ortholog K00630
Symbol: ATS1
EC: 2.3.1.15

Genes in model organisms
* Arabidopsis thaliana (thale cress): ATS1
* Oryza sativa japonica (Japanese rice): 4349502

Cross-references
* GO: 0004366

References
* Nishida I et al. The gene and the RNA for the precursor to the plastid-located glycerol-3-phosphate acyltransferase of Arabidopsis thaliana. Plant Mol Biol 21:267-77 (1993) PMID:7678766
